A drug

## Properties
* Formula: C5H5NO2
* Exact mass: 111.0320
* Mol weight: 111.10

## Efficacy
* Surgical aid (tissue adhesive)

This drug is Mecrylate (USAN).
KEGG drug D03460
Also called: Mecrilate (INN); Cyanoacrylate (JAN); Aron alpha A (TN)

## Cross-references
* CAS: 137-05-3
* PubChem: 47205839
* LigandBox: D03460
* NIKKAJI: J2.021D
